Reaction: PMF [side 1] + Cystyl-Leucyl-Threonine [side 1] = PMF [side 2] + Cystyl-Leucyl-Threonine [side 2]
Mass and charge balanced. Transport between compartments.

The same reaction in each source database:
- BiGG: H+ [cytosol] + Cystyl-Leucyl-Threonine [cytosol] = H+ [extracellular] + Cystyl-Leucyl-Threonine [extracellular]
- VMH: h [extracellular] + Cystyl-Leucyl-Threonine [extracellular] => h [cytosol] + Cystyl-Leucyl-Threonine [cytosol]

Names: Transport of CysLeuThr, Extracellular

Source identifiers: BiGG CYSLEUTHRt, VMH CYSLEUTHRt
MetaNetX MNXR155442
